FAT2: pathway-derived functional interactions
Reactome functional interaction network. Organism: Homo sapiens.

- FAT2 is acted on by [catalysis, same complex, shared input] CTNNB1.
- FAT2 is functionally linked, without direction, to [same complex, shared input] ACTA1, ACTA2, ACTB, ACTBL2, ACTC1, ACTG1, ACTG2, CTNNA2.
- FAT2 is functionally linked, without direction, to [same complex] CTNNA1, CTNNA3, CTNNAL1.
- FAT2 is functionally linked, without direction, to [shared input] CDH1, CDH10, CDH11, CDH12, CDH13, CDH15, CDH16, CDH17, CDH18, CDH19, CDH20, CDH22, CDH23, CDH24, CDH3, CDH4, CDH5, CDH6, CDH7, CDH8, CDH9, CDHR1, CDHR2, CELSR1, CELSR2, CELSR3, DCHS1, FAT1, PCDH1, PCDH10, PCDH11X, PCDH11Y, PCDH12, PCDH15, PCDH20, PCDH7, PCDH8, PCDH9, PCDHA1, PCDHA10, PCDHA11, PCDHA12, PCDHA13, PCDHA2, PCDHA3, PCDHA4, PCDHA5, PCDHA6, PCDHA7, PCDHA8, PCDHA9, PCDHAC1, PCDHAC2, PCDHB1, PCDHB10, PCDHB11, PCDHB12, PCDHB13, PCDHB14, PCDHB15, PCDHB16, PCDHB2, PCDHB3, PCDHB4, PCDHB5, PCDHB6, PCDHB7, PCDHB8, PCDHGA1, PCDHGA10, PCDHGA11, PCDHGA12, PCDHGA2, PCDHGA3, PCDHGA5, PCDHGA6, PCDHGA7, PCDHGA8, PCDHGB1, PCDHGB2, PCDHGB4, PCDHGB6, PCDHGB7, PCDHGC3, PCDHGC4, PCDHGC5.